Proteasome degradation
Drosophila melanogaster pathway, WikiPathways WP281
Classified as: ubiquitin/proteasome degradation pathway

Pathways listing the proteins involved in the Proteasome degradation in *Drosophila melanogaster*.

How the pathway is wired:
- Ubi-p63E -> HIST1H2AB
- Ubi-p63E -> AMP Ubiquitin/E1 Complex
- AMP Ubiquitin/E1 Complex -> Ubiquitin/E2 Complex
- Ubiquitin/E2 Complex -> Ubiquitin/Protein
- Ubiquitin/Protein -> Proteasome 26 S
- Cytosolic Proteins -> Proteasome 20S (dashed line)
- NEDD4 -> E3/Protein
- IFNG -> REG (dashed line)
- IFNG -> PSMB8 (dashed line)
- PSMA7 -> Degrades only Peptides (dashed line)
- Degrades only Peptides -> Presentation by MHC class 1 (dashed line)
- Prosbeta2 -> Degrades only Peptides (dashed line)
- Pros45 (Rpt6) -> Unfolds and Degrades (dashed line)
- Unfolds and Degrades -> Presentation by MHC class 1 (dashed line)

Also drawn, without a connecting line: Uba1; UBE1L; H2AFX; H2AFZ; UBE2B; UBE2D1; UBE2D2; eff; PSME1; PSME2; CG33303; Pros26.4 (Rpt2); Pros54 (Rpn10); CG6370 (OstDelta); Rpt1; CG12096; Pros35 (Prosalpha6); Pros26 (Prosbeta6); Tbp-1 (Rpt5); Rpn7; Pros25 (Prosalpha2); CG17331 (Prosbeta4); Rpt3; Mov34 (Rpn8); Prosalpha7; Prosbeta3; Pros45 (Rpt6); Rpn12; Pros29 (Prosalpha3); CG12000 (Prosbeta7); Rpt4; CG9588; ProsMA5 (Prosalpha5); Prosbeta5; Rpn2; PSMD10; PSMA6; l(2)05070 (Prosbeta1); PSMB9; Rpn1; Rpn6; PSMB10; Dox-A2 (Rpn3); Rpn5; Rpn9; HLA-A; HLA-F; HLA-B; HLA-G; HLA-C; HLA-H; HLA-E; HLA-J

Members (37): Rpt1, Rpt5, OstDelta, Nedd4, Rpn1, Rpn5, Rpn2, Rpt6, Rpn3, Rpn12, Rpt3, Ubi-p63E, Rpn8, Rpt4, eff, Rpn10, Prosalpha6, CG9588, Rpn7, Prosalpha2, CG12096, Prosbeta3, Prosbeta2, Prosalpha5, Prosalpha3, Prosbeta1, Prosbeta4, Rpt2, Prosbeta7, CG33303, Uba1, Rpn9, Prosbeta5, REG, Prosalpha7, Rpn6, Prosbeta6

Diagram labels: ATP; Oxidatively Damaged; Activators of; 20S Complex; Catalytic Core (p45); Lid subunits; (PA700) (ATP dependent); Alpha subunits; Beta subunits; p45 ATPase Subunit; Intact Proteins